Reaction: (3S)-3-hydroxyacyl-CoA hydro-lyase
KEGG reaction R06942

Equation:
5-Carboxy-2-pentenoyl-CoA + H2O <=> (3S)-3-Hydroxyadipyl-CoA

Compounds:
H2O (C00001, H2O)
5-Carboxy-2-pentenoyl-CoA (C14144, C27H42N7O19P3S)
(3S)-3-Hydroxyadipyl-CoA (C14145, C27H44N7O20P3S)

Substrate-product pairs:
5-Carboxy-2-pentenoyl-CoA / (3S)-3-Hydroxyadipyl-CoA (RC01095)

Pathways:
Phenylalanine metabolism (map00360)
Caprolactam degradation (map00930)
Metabolic pathways (map01100)
Microbial metabolism in diverse environments (map01120)

Modules:
Phenylacetate degradation, phenylaxetate => acetyl-CoA/succinyl-CoA (M00878)

Enzymes:
enoyl-CoA hydratase (EC 4.2.1.17)

Orthologs:
enoyl-CoA hydratase (paaF, echA, K01692): Arabidopsis ECHIA; E. coli paaF
3-hydroxyacyl-CoA dehydrogenase / enoyl-CoA hydratase / 3-hydroxybutyryl-CoA epimerase (fadJ, K01782): E. coli fadJ
3-hydroxyacyl-CoA dehydrogenase / enoyl-CoA hydratase / 3-hydroxybutyryl-CoA epimerase / enoyl-CoA isomerase (fadB, K01825): E. coli fadB
enoyl-CoA hydratase (ECHS1, K07511): human ECHS1
enoyl-CoA hydratase / 3-hydroxyacyl-CoA dehydrogenase / 3,2-trans-enoyl-CoA isomerase (EHHADH, K07514): human EHHADH
enoyl-CoA hydratase / long-chain 3-hydroxyacyl-CoA dehydrogenase (HADHA, K07515): human HADHA

Cross-references:
RHEA: 76650
